Esr1: innate immunity interactions
Curated in InnateDB. Organism: Mus musculus.

- Esr1 physically associates with Cldn5 promoter (physical association; Cldn5 DNA). chromatin immunoprecipitation assay, endothelial cell, brain microvascular endothelial cell, PMID 24846172